Organism: Geotalea daltonii (strain DSM 22248 / JCM 15807 / FRC-32) (Geobacter daltonii)

Sub-pathway: phosphatidylethanolamine from CDP-diacylglycerol
Step 2 of 2: Phosphatidylserine decarboxylase proenzyme, gene psd (Geob_1506), UniProt B9M5B0, EC 4.1.1.65
  a 1,2-diacyl-sn-glycero-3-phospho-L-serine + H(+) = a 1,2-diacyl-sn-glycero-3-phosphoethanolamine + CO2 [RHEA:20828]
  Cofactors: pyruvate
  Location: Cell membrane; Peripheral membrane protein
  Function: Catalyzes the formation of phosphatidylethanolamine (PtdEtn) from phosphatidylserine (PtdSer).
  Evidence for the pathway: by sequence model

Pathway: phosphatidylethanolamine biosynthesis (phospholipid metabolism) in Geotalea daltonii (strain DSM 22248 / JCM 15807 / FRC-32) (Geobacter daltonii).
